Curated chemical-gene interactions, Comparative Toxicogenomics Database
Organism: Dugesia japonica

Interactions in context:
- CHAT results in increased chemical synthesis of the compound (PMID 20338223)

Compound: Acetylcholine (MeSH D000109)
